TIM23(sort) subcomplex (TIMM23, TIMM50), mitochondrial
Homo sapiens, CORUM

Translocation of nuclear-encoded mitochondrial preproteins is mediated by translocases in the outer (TOM) and inner (TIM) membranes.Tim50, a component of the mitochondrial translocator, regulates mitochondrial integrity and cell death.

Synonyms: TIM23-TIM50 complex
Functions: mitochondrion; mitochondrial inner membrane; TIM23 mitochondrial import inner membrane translocase complex; protein targeting to mitochondrion; mitochondrial transport; protein transmembrane transport
Disease: The loss of TIM50 suppresses proliferation and induces apoptosis in breast cancer (PMID:26289846). Injection of Tim50-specific morpholino antisense oligonucleotides during early zebrafish embryonic development causes neurodegeneration, dysmorphic hearts, and reduced motility as a result of increased cell death (PMID:15044455).
Cell line: HeLa cells; 293T cells
Purification: two hybrid; coimmunoprecipitation; fluorescence microscopy
Reference: PMID 15044455

Subunits (2):
- TIMM23 (translocase of inner mitochondrial membrane 23): Mitochondrial import inner membrane translocase subunit Tim23
- TIMM50 (translocase of inner mitochondrial membrane 50): Mitochondrial import inner membrane translocase subunit TIM50
